Reactions and enzymes of one metabolic pathway
- Kdo2-lipid IVA acyltransferase (EC 2.3.1.241) [Escherichia coli K-12 lpxL]: dodecanoyl-[acp] + alpha-Kdo-(2->4)-alpha-Kdo-(2->6)-lipid IVA (P. putida) = alpha-Kdo-(2->4)-alpha-Kdo-(2->6)-(lauroyl)-lipid IVA (P. putida) + soluble [acyl-carrier protein]
   note: natural substrates, generic, protein
   ids: MetaCyc RXN-20792
-  (EC 2.3.1): dodecanoyl-[acp] + alpha-Kdo-(2->4)-alpha-Kdo-(2->6)-(lauroyl)-lipid IVA (P. putida) = alpha-Kdo-(2->4)-alpha-Kdo-(2->6)-lipid A form C (P. putida) + soluble [acyl-carrier protein]
   note: natural substrates, generic, protein
   ids: MetaCyc RXN-20793
-  (EC 1.14.11): alpha-Kdo-(2->4)-alpha-Kdo-(2->6)-lipid A form C (P. putida) + 2-oxoglutarate + dioxygen = alpha-Kdo-(2->4)-alpha-Kdo-(2->6)-lipid A form A (P. putida) + succinate + CO2
   note: natural substrates
   ids: MetaCyc RXN-20795
- no enzyme assigned: alpha-Kdo-(2->4)-alpha-Kdo-(2->6)-lipid A form C (P. putida) + H2O = alpha-Kdo-(2->4)-alpha-Kdo-(2->6)-lipid A form D (P. putida) + (3R)-3-hydroxydecanoate + H+
   note: natural substrates
   ids: MetaCyc RXN-20794
- no enzyme assigned: alpha-Kdo-(2->4)-alpha-Kdo-(2->6)-lipid A form A (P. putida) + H2O = alpha-Kdo-(2->4)-alpha-Kdo-(2->6)-lipid A form B (P. putida) + (3R)-3-hydroxydecanoate + H+
   note: natural substrates
   ids: MetaCyc RXN-20796
Gene names in square brackets are Swiss-Prot proteins with that EC number.

Pathway: (Kdo)2-lipid A biosynthesis (P. putida) (MetaCyc pathway; reactions matched in BKMS-react)